N3-dec-2-enoyl-N3-hydroxy-1,3-diaminopropane (cpd33675) in ModelSEED biochemistry

formula C13H27N2O2, charge 1, mass 243.368; SMILES CCCCCCC/C=C/C(=O)N(O)CCC[NH3+]; InChIKey RXRUWPCTTOJXGQ-CSKARUKUSA-O

MetaCyc CPD-21017

Formed in:
- (2E)-Decenoyl-CoA + N4-hydroxy-1-aminopropane <=> CoA + N3-dec-2-enoyl-N3-hydroxy-1,3-diaminopropane (rxn43846)
Consumed in:
- ATP + Citrate + N3-dec-2-enoyl-N3-hydroxy-1,3-diaminopropane <=> PPi + AMP + H+ + N1-citryl-N3-dec-2-enoyl-N3-hydroxy-1,3-diaminopropane (rxn47068)